One subsystem of iY75_1357, a genome-scale metabolic model of Escherichia coli str. K-12 substr. W3110: 15 reactions and 10 genes.

- 2 Undecaprenyl-diphospho-N-acetylmuramoyl-(N-acetylglucosamine)-L-ala-D-glu-meso-2,6-diaminopimeloyl-D-ala-D-ala [cytosol] → 2 H+ [cytosol] + Two linked disacharide pentapeptide murein units (uncrosslinked, middle of chain) [periplasm] + 2 Undecaprenyl diphosphate [cytosol]. Murein polymerizing transglycosylase, encoded by (mrcA and Y7U_RS05585) or (mrcB and Y7U_RS05585) or (Y7U_RS05585 and Y7U_RS13135).
- H2O + Two linked disacharide pentapeptide murein units (uncrosslinked, middle of chain) → D-Alanyl-D-alanine + Two linked disacharide pentapeptide and tripeptide murein units (uncrosslinked, middle of chain) in the periplasm. Murein L,D-carboxypeptidase (murein5p5p) (periplasm) (EC 3.4.17.13), no gene assigned.
- H2O + Two linked disacharide pentapeptide and tripeptide murein units (uncrosslinked, middle of chain) → D-Alanine + Two linked disacharide tetrapeptide and tripeptide murein units (uncrosslinked, middle of chain) in the periplasm. Murein D,D-carboxypeptidase (murein5p3p) (periplasm) (EC 3.4.16.4), encoded by Y7U_RS03295 or Y7U_RS16485 or Y7U_RS04360 or Y7U_RS10515.
- H2O + Two linked disacharide tetrapeptide and tripeptide murein units (uncrosslinked, middle of chain) → D-Alanine + Two linked disacharide tripeptide murein units (uncrosslinked, middle of chain) in the periplasm. Murein L,D-carboxypeptidase (murein4p3p) (periplasm) (EC 3.4.17.13), no gene assigned.
- Two linked disacharide pentapeptide murein units (uncrosslinked, middle of chain) → D-Alanyl-D-alanine + Two disacharide linked murein units, pentapeptide corsslinked tripeptide (A2pm->A2pm) (middle of chain) in the periplasm. Murein crosslinking transpeptidase 1B:(A2pm->A2pm) (periplasm), encoded by mrcB or mrcA.
- H2O + Two disacharide linked murein units, pentapeptide corsslinked tripeptide (A2pm->A2pm) (middle of chain) → D-Alanyl-D-alanine + Two disacharide linked murein units, tripeptide crosslinked tripeptide (A2pm->A2pm) (middle of chain) in the periplasm. Murein L,D-carboxypeptidase (murein5px3p) (periplasm) (EC 3.4.17.13), no gene assigned.
- Two linked disacharide pentapeptide murein units (uncrosslinked, middle of chain) [periplasm] + Undecaprenyl-diphospho-N-acetylmuramoyl-(N-acetylglucosamine)-L-ala-D-glu-meso-2,6-diaminopimeloyl-D-ala-D-ala [cytosol] → H+ [cytosol] + Three linked disacharide pentapeptide murein units (uncrosslinked, middle of chain) [periplasm] + Undecaprenyl diphosphate [cytosol]. Murein polymerizing transglycosylase 2 (three linked units), encoded by (mrcA and Y7U_RS05585) or (mrcB and Y7U_RS05585) or (Y7U_RS05585 and Y7U_RS13135).
- Three linked disacharide pentapeptide murein units (uncrosslinked, middle of chain) → 2 D-Alanine + Three disacharide linked murein units (pentapeptide crosslinked tetrapeptide (A2pm->D-ala) tetrapeptide corsslinked tetrapeptide (A2pm->D-ala)) (middle of chain) in the periplasm. Murein crosslinking transpeptidase 1A:(A2pm->D-ala) (periplasm), encoded by Y7U_RS00430 or Y7U_RS03310 or mrcA or mrcB.
- H2O + Three disacharide linked murein units (pentapeptide crosslinked tetrapeptide (A2pm->D-ala) tetrapeptide corsslinked tetrapeptide (A2pm->D-ala)) (middle of chain) → D-Alanine + Three disacharide linked murein units (tetrapeptide crosslinked tetrapeptide (A2pm->D-ala) & tetrapeptide corsslinked tetrapeptide (A2pm->D-ala)) (middle of chain) in the periplasm. Murein D,D-carboxypeptidase (murein5px4px4p) (periplasm) (EC 3.4.16.4), encoded by Y7U_RS03295 or Y7U_RS16485 or Y7U_RS04360 or Y7U_RS10515.
- Two linked disacharide pentapeptide murein units (uncrosslinked, middle of chain) → D-Alanine + Two disacharide linked murein units, pentapeptide crosslinked tetrapeptide (A2pm->D-ala) (middle of chain) in the periplasm. Murein crosslinking transpeptidase 1A:(A2pm->D-ala) (periplasm), encoded by Y7U_RS00430 or Y7U_RS03310 or mrcB or mrcA.
- H2O + Two disacharide linked murein units, pentapeptide crosslinked tetrapeptide (A2pm->D-ala) (middle of chain) → D-Alanyl-D-alanine + Two disacharide linked murein units, tripeptide crosslinked tetrapeptide (A2pm->D-ala) (middle of chain) in the periplasm. Murein L,D-carboxypeptidase (murein5px4p) (periplasm) (EC 3.4.17.13), no gene assigned.
- H2O + Two disacharide linked murein units, pentapeptide crosslinked tetrapeptide (A2pm->D-ala) (middle of chain) → D-Alanine + Two disacharide linked murein units, tetrapeptide corsslinked tetrapeptide (A2pm->D-ala) (middle of chain) in the periplasm. Murein D,D-carboxypeptidase (murein5px4p) (periplasm) (EC 3.4.16.4), encoded by Y7U_RS03295 or Y7U_RS16485 or Y7U_RS04360 or Y7U_RS10515.
- H2O + Two linked disacharide pentapeptide murein units (uncrosslinked, middle of chain) → D-Alanine + Two linked disacharide pentapeptide and tetrapeptide murein units (uncrosslinked, middle of chain) in the periplasm. Murein D,D-carboxypeptidase (murein5p5p) (periplasm) (EC 3.4.16.4), encoded by Y7U_RS03295 or Y7U_RS16485 or Y7U_RS04360 or Y7U_RS10515.
- H2O + Two linked disacharide pentapeptide and tetrapeptide murein units (uncrosslinked, middle of chain) → D-Alanine + Two linked disacharide tetrapeptide murein units (uncrosslinked, middle of chain) in the periplasm. Murein D,D-carboxypeptidase (murein5p4p) (periplasm) (EC 3.4.16.4), encoded by Y7U_RS03295 or Y7U_RS16485 or Y7U_RS04360 or Y7U_RS10515.
- H2O + Two linked disacharide tetrapeptide murein units (uncrosslinked, middle of chain) → D-Alanine + Two linked disacharide tetrapeptide and tripeptide murein units (uncrosslinked, middle of chain) in the periplasm. Murein L,D-carboxypeptidase (murein4p4p) (periplasm) (EC 3.4.17.13), no gene assigned.

Subsystem: Murein Biosynthesis